Reactions with no subsystem in Rhodotorula toruloides (part 20 of 20)
Subsystem of rhto, a genome-scale metabolic model of Rhodotorula toruloides. It holds 2946 reactions and 324 genes.

2816. 1-phosphatidyl-1D-myo-inositol 4,5-bisphosphate (1-18:3, 2-18:3) SLIME rxn (t_1508)
   1-phosphatidyl-1D-myo-inositol 4,5-bisphosphate (1-18:3, 2-18:3) => 0.55686 C18:3 chain + 0.85504 1-phosphatidyl-1D-myo-inositol backbone  (cytoplasm)

2817. 1-phosphatidyl-1D-myo-inositol (1-18:3, 2-18:3) SLIME rxn (t_1517)
   1-phosphatidyl-1D-myo-inositol (1-18:3, 2-18:3) => 0.55686 C18:3 chain + 0.85504 1-phosphatidyl-1D-myo-inositol backbone  (cytoplasm)

2818. 1-phosphatidyl-1D-myo-inositol 4-phosphate (1-18:3, 2-18:3) transport, cell envelope-ER membrane (t_1396)
   1-phosphatidyl-1D-myo-inositol 4-phosphate (1-18:3, 2-18:3) [cell envelope] <=> 1-phosphatidyl-1D-myo-inositol 4-phosphate (1-18:3, 2-18:3) [endoplasmic reticulum membrane]

2819. PI 4-P phosphatase (1-18:3, 2-18:3), ER membrane (t_0938)
   1-phosphatidyl-1D-myo-inositol 4-phosphate (1-18:3, 2-18:3) + H2O => 1-phosphatidyl-1D-myo-inositol (1-18:3, 2-18:3) + phosphate  (endoplasmic reticulum membrane)
   Genes: RHTO_03093 or RHTO_06596

2820. 1-phosphatidyl-1D-myo-inositol 4,5-bisphosphate (1-18:3, 2-18:3) transport, cell envelope-ER membrane (t_1405)
   1-phosphatidyl-1D-myo-inositol 4,5-bisphosphate (1-18:3, 2-18:3) [cell envelope] <=> 1-phosphatidyl-1D-myo-inositol 4,5-bisphosphate (1-18:3, 2-18:3) [endoplasmic reticulum membrane]

2821. PI 3-P 5-kinase (1-18:2, 2-18:1), vacuolar membrane (t_0691)
   1-phosphatidyl-1D-myo-inositol 3-phosphate (1-18:2, 2-18:1) + ATP => 1-phosphatidyl-1D-myo-inositol 3,5-bisphosphate (1-18:2, 2-18:1) + H+ + ADP  (vacuolar membrane)
   Genes: RHTO_03528

2822. PI 3,5-P2 phosphatase (1-18:2, 2-18:1), vacuolar membrane (t_0966)
   1-phosphatidyl-1D-myo-inositol 3,5-bisphosphate (1-18:2, 2-18:1) + H2O => 1-phosphatidyl-1D-myo-inositol 3-phosphate (1-18:2, 2-18:1) + phosphate  (vacuolar membrane)
   Genes: RHTO_07205 and RHTO_02617

2823. 1-phosphatidyl-1D-myo-inositol 3-phosphate (1-18:2, 2-18:1) transport, vacuolar membrane-ER membrane (t_1334)
   1-phosphatidyl-1D-myo-inositol 3-phosphate (1-18:2, 2-18:1) [vacuolar membrane] <=> 1-phosphatidyl-1D-myo-inositol 3-phosphate (1-18:2, 2-18:1) [endoplasmic reticulum membrane]

2824. PI 3-P phosphatase (1-18:2, 2-18:1), ER membrane (t_0894)
   1-phosphatidyl-1D-myo-inositol 3-phosphate (1-18:2, 2-18:1) + H2O => 1-phosphatidyl-1D-myo-inositol (1-18:2, 2-18:1) + phosphate  (endoplasmic reticulum membrane)
   Genes: RHTO_03093 or RHTO_06596

2825. 1-phosphatidyl-1D-myo-inositol 3-phosphate (1-18:2, 2-18:1) transport, vacuolar membrane-Golgi membrane (t_1415)
   1-phosphatidyl-1D-myo-inositol 3-phosphate (1-18:2, 2-18:1) [vacuolar membrane] <=> 1-phosphatidyl-1D-myo-inositol 3-phosphate (1-18:2, 2-18:1) [Golgi membrane]

2826. PI 3-P phosphatase (1-18:2, 2-18:1), Golgi membrane (t_0903)
   1-phosphatidyl-1D-myo-inositol 3-phosphate (1-18:2, 2-18:1) + H2O => 1-phosphatidyl-1D-myo-inositol (1-18:2, 2-18:1) + phosphate  (Golgi membrane)
   Genes: RHTO_03093 or RHTO_06596

2827. 1-phosphatidyl-1D-myo-inositol 3,5-bisphosphate (1-18:2, 2-18:1) transport, vacuolar membrane-cytoplasm (t_1139)
   1-phosphatidyl-1D-myo-inositol 3,5-bisphosphate (1-18:2, 2-18:1) [vacuolar membrane] <=> 1-phosphatidyl-1D-myo-inositol 3,5-bisphosphate (1-18:2, 2-18:1) [cytoplasm]

2828. PI 3,5-P2 phosphatase (1-18:2, 2-18:1), cytoplasm (t_0957)
   1-phosphatidyl-1D-myo-inositol 3,5-bisphosphate (1-18:2, 2-18:1) + H2O => 1-phosphatidyl-1D-myo-inositol 3-phosphate (1-18:2, 2-18:1) + phosphate  (cytoplasm)
   Genes: RHTO_02964

2829. PI 3-P phosphatase (1-18:2, 2-18:1), cytoplasm (t_0885)
   1-phosphatidyl-1D-myo-inositol 3-phosphate (1-18:2, 2-18:1) + H2O => 1-phosphatidyl-1D-myo-inositol (1-18:2, 2-18:1) + phosphate  (cytoplasm)
   Genes: RHTO_02964

2830. 1-phosphatidyl-1D-myo-inositol 3-phosphate (1-18:2, 2-18:1) SLIME rxn (t_1522)
   1-phosphatidyl-1D-myo-inositol 3-phosphate (1-18:2, 2-18:1) => 0.28044 C18:2 chain + 0.86108 1-phosphatidyl-1D-myo-inositol backbone + 0.28246 C18:1 chain  (cytoplasm)

2831. 1-phosphatidyl-1D-myo-inositol 3,5-bisphosphate (1-18:2, 2-18:1) SLIME rxn (t_1540)
   1-phosphatidyl-1D-myo-inositol 3,5-bisphosphate (1-18:2, 2-18:1) => 0.28044 C18:2 chain + 0.86108 1-phosphatidyl-1D-myo-inositol backbone + 0.28246 C18:1 chain  (cytoplasm)

2832. 1-phosphatidyl-1D-myo-inositol 3,5-bisphosphate (1-18:2, 2-18:1) transport, vacuolar membrane-cell envelope (t_1424)
   1-phosphatidyl-1D-myo-inositol 3,5-bisphosphate (1-18:2, 2-18:1) [vacuolar membrane] <=> 1-phosphatidyl-1D-myo-inositol 3,5-bisphosphate (1-18:2, 2-18:1) [cell envelope]

2833. PI 3,5-P2 phosphatase (1-18:2, 2-18:1), cell envelope (t_0948)
   1-phosphatidyl-1D-myo-inositol 3,5-bisphosphate (1-18:2, 2-18:1) + H2O => 1-phosphatidyl-1D-myo-inositol 3-phosphate (1-18:2, 2-18:1) + phosphate  (cell envelope)
   Genes: RHTO_02964

2834. PI 3-P phosphatase (1-18:2, 2-18:1), cell envelope (t_0876)
   1-phosphatidyl-1D-myo-inositol 3-phosphate (1-18:2, 2-18:1) + H2O => 1-phosphatidyl-1D-myo-inositol (1-18:2, 2-18:1) + phosphate  (cell envelope)
   Genes: RHTO_02964

2835. PI 3-P 5-kinase (1-18:3, 2-18:1), vacuolar membrane (t_0692)
   1-phosphatidyl-1D-myo-inositol 3-phosphate (1-18:3, 2-18:1) + ATP => 1-phosphatidyl-1D-myo-inositol 3,5-bisphosphate (1-18:3, 2-18:1) + H+ + ADP  (vacuolar membrane)
   Genes: RHTO_03528

2836. PI 3,5-P2 phosphatase (1-18:3, 2-18:1), vacuolar membrane (t_0967)
   1-phosphatidyl-1D-myo-inositol 3,5-bisphosphate (1-18:3, 2-18:1) + H2O => 1-phosphatidyl-1D-myo-inositol 3-phosphate (1-18:3, 2-18:1) + phosphate  (vacuolar membrane)
   Genes: RHTO_07205 and RHTO_02617

2837. 1-phosphatidyl-1D-myo-inositol 3-phosphate (1-18:3, 2-18:1) transport, vacuolar membrane-ER membrane (t_1335)
   1-phosphatidyl-1D-myo-inositol 3-phosphate (1-18:3, 2-18:1) [vacuolar membrane] <=> 1-phosphatidyl-1D-myo-inositol 3-phosphate (1-18:3, 2-18:1) [endoplasmic reticulum membrane]

2838. PI 3-P phosphatase (1-18:3, 2-18:1), ER membrane (t_0895)
   1-phosphatidyl-1D-myo-inositol 3-phosphate (1-18:3, 2-18:1) + H2O => 1-phosphatidyl-1D-myo-inositol (1-18:3, 2-18:1) + phosphate  (endoplasmic reticulum membrane)
   Genes: RHTO_03093 or RHTO_06596

2839. 1-phosphatidyl-1D-myo-inositol 3-phosphate (1-18:3, 2-18:1) transport, vacuolar membrane-Golgi membrane (t_1416)
   1-phosphatidyl-1D-myo-inositol 3-phosphate (1-18:3, 2-18:1) [vacuolar membrane] <=> 1-phosphatidyl-1D-myo-inositol 3-phosphate (1-18:3, 2-18:1) [Golgi membrane]

2840. PI 3-P phosphatase (1-18:3, 2-18:1), Golgi membrane (t_0904)
   1-phosphatidyl-1D-myo-inositol 3-phosphate (1-18:3, 2-18:1) + H2O => 1-phosphatidyl-1D-myo-inositol (1-18:3, 2-18:1) + phosphate  (Golgi membrane)
   Genes: RHTO_03093 or RHTO_06596

2841. 1-phosphatidyl-1D-myo-inositol 3,5-bisphosphate (1-18:3, 2-18:1) transport, vacuolar membrane-cytoplasm (t_1140)
   1-phosphatidyl-1D-myo-inositol 3,5-bisphosphate (1-18:3, 2-18:1) [vacuolar membrane] <=> 1-phosphatidyl-1D-myo-inositol 3,5-bisphosphate (1-18:3, 2-18:1) [cytoplasm]

2842. PI 3,5-P2 phosphatase (1-18:3, 2-18:1), cytoplasm (t_0958)
   1-phosphatidyl-1D-myo-inositol 3,5-bisphosphate (1-18:3, 2-18:1) + H2O => 1-phosphatidyl-1D-myo-inositol 3-phosphate (1-18:3, 2-18:1) + phosphate  (cytoplasm)
   Genes: RHTO_02964

2843. PI 3-P phosphatase (1-18:3, 2-18:1), cytoplasm (t_0886)
   1-phosphatidyl-1D-myo-inositol 3-phosphate (1-18:3, 2-18:1) + H2O => 1-phosphatidyl-1D-myo-inositol (1-18:3, 2-18:1) + phosphate  (cytoplasm)
   Genes: RHTO_02964

2844. 1-phosphatidyl-1D-myo-inositol 3-phosphate (1-18:3, 2-18:1) SLIME rxn (t_1524)
   1-phosphatidyl-1D-myo-inositol 3-phosphate (1-18:3, 2-18:1) => 0.27843 C18:3 chain + 0.85907 1-phosphatidyl-1D-myo-inositol backbone + 0.28246 C18:1 chain  (cytoplasm)

2845. 1-phosphatidyl-1D-myo-inositol 3,5-bisphosphate (1-18:3, 2-18:1) SLIME rxn (t_1542)
   1-phosphatidyl-1D-myo-inositol 3,5-bisphosphate (1-18:3, 2-18:1) => 0.27843 C18:3 chain + 0.85907 1-phosphatidyl-1D-myo-inositol backbone + 0.28246 C18:1 chain  (cytoplasm)

2846. 1-phosphatidyl-1D-myo-inositol 3,5-bisphosphate (1-18:3, 2-18:1) transport, vacuolar membrane-cell envelope (t_1425)
   1-phosphatidyl-1D-myo-inositol 3,5-bisphosphate (1-18:3, 2-18:1) [vacuolar membrane] <=> 1-phosphatidyl-1D-myo-inositol 3,5-bisphosphate (1-18:3, 2-18:1) [cell envelope]

2847. PI 3,5-P2 phosphatase (1-18:3, 2-18:1), cell envelope (t_0949)
   1-phosphatidyl-1D-myo-inositol 3,5-bisphosphate (1-18:3, 2-18:1) + H2O => 1-phosphatidyl-1D-myo-inositol 3-phosphate (1-18:3, 2-18:1) + phosphate  (cell envelope)
   Genes: RHTO_02964

2848. PI 3-P phosphatase (1-18:3, 2-18:1), cell envelope (t_0877)
   1-phosphatidyl-1D-myo-inositol 3-phosphate (1-18:3, 2-18:1) + H2O => 1-phosphatidyl-1D-myo-inositol (1-18:3, 2-18:1) + phosphate  (cell envelope)
   Genes: RHTO_02964

2849. PI 3-P 5-kinase (1-16:0, 2-18:2), vacuolar membrane (t_0693)
   1-phosphatidyl-1D-myo-inositol 3-phosphate (1-16:0, 2-18:2) + ATP => 1-phosphatidyl-1D-myo-inositol 3,5-bisphosphate (1-16:0, 2-18:2) + H+ + ADP  (vacuolar membrane)
   Genes: RHTO_03528

2850. PI 3,5-P2 phosphatase (1-16:0, 2-18:2), vacuolar membrane (t_0968)
   1-phosphatidyl-1D-myo-inositol 3,5-bisphosphate (1-16:0, 2-18:2) + H2O => 1-phosphatidyl-1D-myo-inositol 3-phosphate (1-16:0, 2-18:2) + phosphate  (vacuolar membrane)
   Genes: RHTO_07205 and RHTO_02617

2851. 1-phosphatidyl-1D-myo-inositol 3-phosphate (1-16:0, 2-18:2) transport, vacuolar membrane-ER membrane (t_1336)
   1-phosphatidyl-1D-myo-inositol 3-phosphate (1-16:0, 2-18:2) [vacuolar membrane] <=> 1-phosphatidyl-1D-myo-inositol 3-phosphate (1-16:0, 2-18:2) [endoplasmic reticulum membrane]

2852. PI 3-P phosphatase (1-16:0, 2-18:2), ER membrane (t_0896)
   1-phosphatidyl-1D-myo-inositol 3-phosphate (1-16:0, 2-18:2) + H2O => 1-phosphatidyl-1D-myo-inositol (1-16:0, 2-18:2) + phosphate  (endoplasmic reticulum membrane)
   Genes: RHTO_03093 or RHTO_06596

2853. 1-phosphatidyl-1D-myo-inositol 3-phosphate (1-16:0, 2-18:2) transport, vacuolar membrane-Golgi membrane (t_1417)
   1-phosphatidyl-1D-myo-inositol 3-phosphate (1-16:0, 2-18:2) [vacuolar membrane] <=> 1-phosphatidyl-1D-myo-inositol 3-phosphate (1-16:0, 2-18:2) [Golgi membrane]

2854. PI 3-P phosphatase (1-16:0, 2-18:2), Golgi membrane (t_0905)
   1-phosphatidyl-1D-myo-inositol 3-phosphate (1-16:0, 2-18:2) + H2O => 1-phosphatidyl-1D-myo-inositol (1-16:0, 2-18:2) + phosphate  (Golgi membrane)
   Genes: RHTO_03093 or RHTO_06596

2855. 1-phosphatidyl-1D-myo-inositol 3,5-bisphosphate (1-16:0, 2-18:2) transport, vacuolar membrane-cytoplasm (t_1141)
   1-phosphatidyl-1D-myo-inositol 3,5-bisphosphate (1-16:0, 2-18:2) [vacuolar membrane] <=> 1-phosphatidyl-1D-myo-inositol 3,5-bisphosphate (1-16:0, 2-18:2) [cytoplasm]

2856. PI 3,5-P2 phosphatase (1-16:0, 2-18:2), cytoplasm (t_0959)
   1-phosphatidyl-1D-myo-inositol 3,5-bisphosphate (1-16:0, 2-18:2) + H2O => 1-phosphatidyl-1D-myo-inositol 3-phosphate (1-16:0, 2-18:2) + phosphate  (cytoplasm)
   Genes: RHTO_02964

2857. PI 3-P phosphatase (1-16:0, 2-18:2), cytoplasm (t_0887)
   1-phosphatidyl-1D-myo-inositol 3-phosphate (1-16:0, 2-18:2) + H2O => 1-phosphatidyl-1D-myo-inositol (1-16:0, 2-18:2) + phosphate  (cytoplasm)
   Genes: RHTO_02964

2858. 1-phosphatidyl-1D-myo-inositol 3-phosphate (1-16:0, 2-18:2) SLIME rxn (t_1518)
   1-phosphatidyl-1D-myo-inositol 3-phosphate (1-16:0, 2-18:2) => 0.28044 C18:2 chain + 0.83504 1-phosphatidyl-1D-myo-inositol backbone + 0.25642 C16:0 chain  (cytoplasm)

2859. 1-phosphatidyl-1D-myo-inositol 3,5-bisphosphate (1-16:0, 2-18:2) SLIME rxn (t_1536)
   1-phosphatidyl-1D-myo-inositol 3,5-bisphosphate (1-16:0, 2-18:2) => 0.28044 C18:2 chain + 0.83504 1-phosphatidyl-1D-myo-inositol backbone + 0.25642 C16:0 chain  (cytoplasm)

2860. 1-phosphatidyl-1D-myo-inositol 3,5-bisphosphate (1-16:0, 2-18:2) transport, vacuolar membrane-cell envelope (t_1426)
   1-phosphatidyl-1D-myo-inositol 3,5-bisphosphate (1-16:0, 2-18:2) [vacuolar membrane] <=> 1-phosphatidyl-1D-myo-inositol 3,5-bisphosphate (1-16:0, 2-18:2) [cell envelope]

2861. PI 3,5-P2 phosphatase (1-16:0, 2-18:2), cell envelope (t_0950)
   1-phosphatidyl-1D-myo-inositol 3,5-bisphosphate (1-16:0, 2-18:2) + H2O => 1-phosphatidyl-1D-myo-inositol 3-phosphate (1-16:0, 2-18:2) + phosphate  (cell envelope)
   Genes: RHTO_02964

2862. PI 3-P phosphatase (1-16:0, 2-18:2), cell envelope (t_0878)
   1-phosphatidyl-1D-myo-inositol 3-phosphate (1-16:0, 2-18:2) + H2O => 1-phosphatidyl-1D-myo-inositol (1-16:0, 2-18:2) + phosphate  (cell envelope)
   Genes: RHTO_02964

2863. PI 3-P 5-kinase (1-18:0, 2-18:2), vacuolar membrane (t_0694)
   1-phosphatidyl-1D-myo-inositol 3-phosphate (1-18:0, 2-18:2) + ATP => 1-phosphatidyl-1D-myo-inositol 3,5-bisphosphate (1-18:0, 2-18:2) + H+ + ADP  (vacuolar membrane)
   Genes: RHTO_03528

2864. PI 3,5-P2 phosphatase (1-18:0, 2-18:2), vacuolar membrane (t_0969)
   1-phosphatidyl-1D-myo-inositol 3,5-bisphosphate (1-18:0, 2-18:2) + H2O => 1-phosphatidyl-1D-myo-inositol 3-phosphate (1-18:0, 2-18:2) + phosphate  (vacuolar membrane)
   Genes: RHTO_07205 and RHTO_02617

2865. 1-phosphatidyl-1D-myo-inositol 3-phosphate (1-18:0, 2-18:2) transport, vacuolar membrane-ER membrane (t_1337)
   1-phosphatidyl-1D-myo-inositol 3-phosphate (1-18:0, 2-18:2) [vacuolar membrane] <=> 1-phosphatidyl-1D-myo-inositol 3-phosphate (1-18:0, 2-18:2) [endoplasmic reticulum membrane]

2866. PI 3-P phosphatase (1-18:0, 2-18:2), ER membrane (t_0897)
   1-phosphatidyl-1D-myo-inositol 3-phosphate (1-18:0, 2-18:2) + H2O => 1-phosphatidyl-1D-myo-inositol (1-18:0, 2-18:2) + phosphate  (endoplasmic reticulum membrane)
   Genes: RHTO_03093 or RHTO_06596

2867. 1-phosphatidyl-1D-myo-inositol 3-phosphate (1-18:0, 2-18:2) transport, vacuolar membrane-Golgi membrane (t_1418)
   1-phosphatidyl-1D-myo-inositol 3-phosphate (1-18:0, 2-18:2) [vacuolar membrane] <=> 1-phosphatidyl-1D-myo-inositol 3-phosphate (1-18:0, 2-18:2) [Golgi membrane]

2868. PI 3-P phosphatase (1-18:0, 2-18:2), Golgi membrane (t_0906)
   1-phosphatidyl-1D-myo-inositol 3-phosphate (1-18:0, 2-18:2) + H2O => 1-phosphatidyl-1D-myo-inositol (1-18:0, 2-18:2) + phosphate  (Golgi membrane)
   Genes: RHTO_03093 or RHTO_06596

2869. 1-phosphatidyl-1D-myo-inositol 3,5-bisphosphate (1-18:0, 2-18:2) transport, vacuolar membrane-cytoplasm (t_1142)
   1-phosphatidyl-1D-myo-inositol 3,5-bisphosphate (1-18:0, 2-18:2) [vacuolar membrane] <=> 1-phosphatidyl-1D-myo-inositol 3,5-bisphosphate (1-18:0, 2-18:2) [cytoplasm]

2870. PI 3,5-P2 phosphatase (1-18:0, 2-18:2), cytoplasm (t_0960)
   1-phosphatidyl-1D-myo-inositol 3,5-bisphosphate (1-18:0, 2-18:2) + H2O => 1-phosphatidyl-1D-myo-inositol 3-phosphate (1-18:0, 2-18:2) + phosphate  (cytoplasm)
   Genes: RHTO_02964

2871. PI 3-P phosphatase (1-18:0, 2-18:2), cytoplasm (t_0888)
   1-phosphatidyl-1D-myo-inositol 3-phosphate (1-18:0, 2-18:2) + H2O => 1-phosphatidyl-1D-myo-inositol (1-18:0, 2-18:2) + phosphate  (cytoplasm)
   Genes: RHTO_02964

2872. 1-phosphatidyl-1D-myo-inositol 3-phosphate (1-18:0, 2-18:2) SLIME rxn (t_1520)
   1-phosphatidyl-1D-myo-inositol 3-phosphate (1-18:0, 2-18:2) => 0.28044 C18:2 chain + 0.8631 1-phosphatidyl-1D-myo-inositol backbone + 0.28448 C18:0 chain  (cytoplasm)

2873. 1-phosphatidyl-1D-myo-inositol 3,5-bisphosphate (1-18:0, 2-18:2) SLIME rxn (t_1538)
   1-phosphatidyl-1D-myo-inositol 3,5-bisphosphate (1-18:0, 2-18:2) => 0.28044 C18:2 chain + 0.8631 1-phosphatidyl-1D-myo-inositol backbone + 0.28448 C18:0 chain  (cytoplasm)

2874. 1-phosphatidyl-1D-myo-inositol 3,5-bisphosphate (1-18:0, 2-18:2) transport, vacuolar membrane-cell envelope (t_1427)
   1-phosphatidyl-1D-myo-inositol 3,5-bisphosphate (1-18:0, 2-18:2) [vacuolar membrane] <=> 1-phosphatidyl-1D-myo-inositol 3,5-bisphosphate (1-18:0, 2-18:2) [cell envelope]

2875. PI 3,5-P2 phosphatase (1-18:0, 2-18:2), cell envelope (t_0951)
   1-phosphatidyl-1D-myo-inositol 3,5-bisphosphate (1-18:0, 2-18:2) + H2O => 1-phosphatidyl-1D-myo-inositol 3-phosphate (1-18:0, 2-18:2) + phosphate  (cell envelope)
   Genes: RHTO_02964

2876. PI 3-P phosphatase (1-18:0, 2-18:2), cell envelope (t_0879)
   1-phosphatidyl-1D-myo-inositol 3-phosphate (1-18:0, 2-18:2) + H2O => 1-phosphatidyl-1D-myo-inositol (1-18:0, 2-18:2) + phosphate  (cell envelope)
   Genes: RHTO_02964

2877. PI 3-P 5-kinase (1-18:2, 2-18:2), vacuolar membrane (t_0695)
   1-phosphatidyl-1D-myo-inositol 3-phosphate (1-18:2, 2-18:2) + ATP => 1-phosphatidyl-1D-myo-inositol 3,5-bisphosphate (1-18:2, 2-18:2) + H+ + ADP  (vacuolar membrane)
   Genes: RHTO_03528

2878. PI 3,5-P2 phosphatase (1-18:2, 2-18:2), vacuolar membrane (t_0970)
   1-phosphatidyl-1D-myo-inositol 3,5-bisphosphate (1-18:2, 2-18:2) + H2O => 1-phosphatidyl-1D-myo-inositol 3-phosphate (1-18:2, 2-18:2) + phosphate  (vacuolar membrane)
   Genes: RHTO_07205 and RHTO_02617

2879. 1-phosphatidyl-1D-myo-inositol 3-phosphate (1-18:2, 2-18:2) transport, vacuolar membrane-ER membrane (t_1338)
   1-phosphatidyl-1D-myo-inositol 3-phosphate (1-18:2, 2-18:2) [vacuolar membrane] <=> 1-phosphatidyl-1D-myo-inositol 3-phosphate (1-18:2, 2-18:2) [endoplasmic reticulum membrane]

2880. PI 3-P phosphatase (1-18:2, 2-18:2), ER membrane (t_0898)
   1-phosphatidyl-1D-myo-inositol 3-phosphate (1-18:2, 2-18:2) + H2O => 1-phosphatidyl-1D-myo-inositol (1-18:2, 2-18:2) + phosphate  (endoplasmic reticulum membrane)
   Genes: RHTO_03093 or RHTO_06596

2881. 1-phosphatidyl-1D-myo-inositol 3-phosphate (1-18:2, 2-18:2) transport, vacuolar membrane-Golgi membrane (t_1419)
   1-phosphatidyl-1D-myo-inositol 3-phosphate (1-18:2, 2-18:2) [vacuolar membrane] <=> 1-phosphatidyl-1D-myo-inositol 3-phosphate (1-18:2, 2-18:2) [Golgi membrane]

2882. PI 3-P phosphatase (1-18:2, 2-18:2), Golgi membrane (t_0907)
   1-phosphatidyl-1D-myo-inositol 3-phosphate (1-18:2, 2-18:2) + H2O => 1-phosphatidyl-1D-myo-inositol (1-18:2, 2-18:2) + phosphate  (Golgi membrane)
   Genes: RHTO_03093 or RHTO_06596

2883. 1-phosphatidyl-1D-myo-inositol 3,5-bisphosphate (1-18:2, 2-18:2) transport, vacuolar membrane-cytoplasm (t_1143)
   1-phosphatidyl-1D-myo-inositol 3,5-bisphosphate (1-18:2, 2-18:2) [vacuolar membrane] <=> 1-phosphatidyl-1D-myo-inositol 3,5-bisphosphate (1-18:2, 2-18:2) [cytoplasm]

2884. PI 3,5-P2 phosphatase (1-18:2, 2-18:2), cytoplasm (t_0961)
   1-phosphatidyl-1D-myo-inositol 3,5-bisphosphate (1-18:2, 2-18:2) + H2O => 1-phosphatidyl-1D-myo-inositol 3-phosphate (1-18:2, 2-18:2) + phosphate  (cytoplasm)
   Genes: RHTO_02964

2885. PI 3-P phosphatase (1-18:2, 2-18:2), cytoplasm (t_0889)
   1-phosphatidyl-1D-myo-inositol 3-phosphate (1-18:2, 2-18:2) + H2O => 1-phosphatidyl-1D-myo-inositol (1-18:2, 2-18:2) + phosphate  (cytoplasm)
   Genes: RHTO_02964

2886. 1-phosphatidyl-1D-myo-inositol 3-phosphate (1-18:2, 2-18:2) SLIME rxn (t_1523)
   1-phosphatidyl-1D-myo-inositol 3-phosphate (1-18:2, 2-18:2) => 0.56088 C18:2 chain + 0.85906 1-phosphatidyl-1D-myo-inositol backbone  (cytoplasm)

2887. 1-phosphatidyl-1D-myo-inositol 3,5-bisphosphate (1-18:2, 2-18:2) SLIME rxn (t_1541)
   1-phosphatidyl-1D-myo-inositol 3,5-bisphosphate (1-18:2, 2-18:2) => 0.56088 C18:2 chain + 0.85906 1-phosphatidyl-1D-myo-inositol backbone  (cytoplasm)

2888. 1-phosphatidyl-1D-myo-inositol 3,5-bisphosphate (1-18:2, 2-18:2) transport, vacuolar membrane-cell envelope (t_1428)
   1-phosphatidyl-1D-myo-inositol 3,5-bisphosphate (1-18:2, 2-18:2) [vacuolar membrane] <=> 1-phosphatidyl-1D-myo-inositol 3,5-bisphosphate (1-18:2, 2-18:2) [cell envelope]

2889. PI 3,5-P2 phosphatase (1-18:2, 2-18:2), cell envelope (t_0952)
   1-phosphatidyl-1D-myo-inositol 3,5-bisphosphate (1-18:2, 2-18:2) + H2O => 1-phosphatidyl-1D-myo-inositol 3-phosphate (1-18:2, 2-18:2) + phosphate  (cell envelope)
   Genes: RHTO_02964

2890. PI 3-P phosphatase (1-18:2, 2-18:2), cell envelope (t_0880)
   1-phosphatidyl-1D-myo-inositol 3-phosphate (1-18:2, 2-18:2) + H2O => 1-phosphatidyl-1D-myo-inositol (1-18:2, 2-18:2) + phosphate  (cell envelope)
   Genes: RHTO_02964

2891. PI 3-P 5-kinase (1-18:3, 2-18:2), vacuolar membrane (t_0696)
   1-phosphatidyl-1D-myo-inositol 3-phosphate (1-18:3, 2-18:2) + ATP => 1-phosphatidyl-1D-myo-inositol 3,5-bisphosphate (1-18:3, 2-18:2) + H+ + ADP  (vacuolar membrane)
   Genes: RHTO_03528

2892. PI 3,5-P2 phosphatase (1-18:3, 2-18:2), vacuolar membrane (t_0971)
   1-phosphatidyl-1D-myo-inositol 3,5-bisphosphate (1-18:3, 2-18:2) + H2O => 1-phosphatidyl-1D-myo-inositol 3-phosphate (1-18:3, 2-18:2) + phosphate  (vacuolar membrane)
   Genes: RHTO_07205 and RHTO_02617

2893. 1-phosphatidyl-1D-myo-inositol 3-phosphate (1-18:3, 2-18:2) transport, vacuolar membrane-ER membrane (t_1339)
   1-phosphatidyl-1D-myo-inositol 3-phosphate (1-18:3, 2-18:2) [vacuolar membrane] <=> 1-phosphatidyl-1D-myo-inositol 3-phosphate (1-18:3, 2-18:2) [endoplasmic reticulum membrane]

2894. PI 3-P phosphatase (1-18:3, 2-18:2), ER membrane (t_0899)
   1-phosphatidyl-1D-myo-inositol 3-phosphate (1-18:3, 2-18:2) + H2O => 1-phosphatidyl-1D-myo-inositol (1-18:3, 2-18:2) + phosphate  (endoplasmic reticulum membrane)
   Genes: RHTO_03093 or RHTO_06596

2895. 1-phosphatidyl-1D-myo-inositol 3-phosphate (1-18:3, 2-18:2) transport, vacuolar membrane-Golgi membrane (t_1420)
   1-phosphatidyl-1D-myo-inositol 3-phosphate (1-18:3, 2-18:2) [vacuolar membrane] <=> 1-phosphatidyl-1D-myo-inositol 3-phosphate (1-18:3, 2-18:2) [Golgi membrane]

2896. PI 3-P phosphatase (1-18:3, 2-18:2), Golgi membrane (t_0908)
   1-phosphatidyl-1D-myo-inositol 3-phosphate (1-18:3, 2-18:2) + H2O => 1-phosphatidyl-1D-myo-inositol (1-18:3, 2-18:2) + phosphate  (Golgi membrane)
   Genes: RHTO_03093 or RHTO_06596

2897. 1-phosphatidyl-1D-myo-inositol 3,5-bisphosphate (1-18:3, 2-18:2) transport, vacuolar membrane-cytoplasm (t_1144)
   1-phosphatidyl-1D-myo-inositol 3,5-bisphosphate (1-18:3, 2-18:2) [vacuolar membrane] <=> 1-phosphatidyl-1D-myo-inositol 3,5-bisphosphate (1-18:3, 2-18:2) [cytoplasm]

2898. PI 3,5-P2 phosphatase (1-18:3, 2-18:2), cytoplasm (t_0962)
   1-phosphatidyl-1D-myo-inositol 3,5-bisphosphate (1-18:3, 2-18:2) + H2O => 1-phosphatidyl-1D-myo-inositol 3-phosphate (1-18:3, 2-18:2) + phosphate  (cytoplasm)
   Genes: RHTO_02964

2899. PI 3-P phosphatase (1-18:3, 2-18:2), cytoplasm (t_0890)
   1-phosphatidyl-1D-myo-inositol 3-phosphate (1-18:3, 2-18:2) + H2O => 1-phosphatidyl-1D-myo-inositol (1-18:3, 2-18:2) + phosphate  (cytoplasm)
   Genes: RHTO_02964

2900. 1-phosphatidyl-1D-myo-inositol 3-phosphate (1-18:3, 2-18:2) SLIME rxn (t_1525)
   1-phosphatidyl-1D-myo-inositol 3-phosphate (1-18:3, 2-18:2) => 0.28044 C18:2 chain + 0.27843 C18:3 chain + 0.85705 1-phosphatidyl-1D-myo-inositol backbone  (cytoplasm)

2901. 1-phosphatidyl-1D-myo-inositol 3,5-bisphosphate (1-18:3, 2-18:2) SLIME rxn (t_1543)
   1-phosphatidyl-1D-myo-inositol 3,5-bisphosphate (1-18:3, 2-18:2) => 0.28044 C18:2 chain + 0.27843 C18:3 chain + 0.85705 1-phosphatidyl-1D-myo-inositol backbone  (cytoplasm)

2902. 1-phosphatidyl-1D-myo-inositol 3,5-bisphosphate (1-18:3, 2-18:2) transport, vacuolar membrane-cell envelope (t_1429)
   1-phosphatidyl-1D-myo-inositol 3,5-bisphosphate (1-18:3, 2-18:2) [vacuolar membrane] <=> 1-phosphatidyl-1D-myo-inositol 3,5-bisphosphate (1-18:3, 2-18:2) [cell envelope]

2903. PI 3,5-P2 phosphatase (1-18:3, 2-18:2), cell envelope (t_0953)
   1-phosphatidyl-1D-myo-inositol 3,5-bisphosphate (1-18:3, 2-18:2) + H2O => 1-phosphatidyl-1D-myo-inositol 3-phosphate (1-18:3, 2-18:2) + phosphate  (cell envelope)
   Genes: RHTO_02964

2904. PI 3-P phosphatase (1-18:3, 2-18:2), cell envelope (t_0881)
   1-phosphatidyl-1D-myo-inositol 3-phosphate (1-18:3, 2-18:2) + H2O => 1-phosphatidyl-1D-myo-inositol (1-18:3, 2-18:2) + phosphate  (cell envelope)
   Genes: RHTO_02964

2905. PI 3-P 5-kinase (1-16:0, 2-18:3), vacuolar membrane (t_0697)
   1-phosphatidyl-1D-myo-inositol 3-phosphate (1-16:0, 2-18:3) + ATP => 1-phosphatidyl-1D-myo-inositol 3,5-bisphosphate (1-16:0, 2-18:3) + H+ + ADP  (vacuolar membrane)
   Genes: RHTO_03528

2906. PI 3,5-P2 phosphatase (1-16:0, 2-18:3), vacuolar membrane (t_0972)
   1-phosphatidyl-1D-myo-inositol 3,5-bisphosphate (1-16:0, 2-18:3) + H2O => 1-phosphatidyl-1D-myo-inositol 3-phosphate (1-16:0, 2-18:3) + phosphate  (vacuolar membrane)
   Genes: RHTO_07205 and RHTO_02617

2907. 1-phosphatidyl-1D-myo-inositol 3-phosphate (1-16:0, 2-18:3) transport, vacuolar membrane-ER membrane (t_1340)
   1-phosphatidyl-1D-myo-inositol 3-phosphate (1-16:0, 2-18:3) [vacuolar membrane] <=> 1-phosphatidyl-1D-myo-inositol 3-phosphate (1-16:0, 2-18:3) [endoplasmic reticulum membrane]

2908. PI 3-P phosphatase (1-16:0, 2-18:3), ER membrane (t_0900)
   1-phosphatidyl-1D-myo-inositol 3-phosphate (1-16:0, 2-18:3) + H2O => 1-phosphatidyl-1D-myo-inositol (1-16:0, 2-18:3) + phosphate  (endoplasmic reticulum membrane)
   Genes: RHTO_03093 or RHTO_06596

2909. 1-phosphatidyl-1D-myo-inositol 3-phosphate (1-16:0, 2-18:3) transport, vacuolar membrane-Golgi membrane (t_1421)
   1-phosphatidyl-1D-myo-inositol 3-phosphate (1-16:0, 2-18:3) [vacuolar membrane] <=> 1-phosphatidyl-1D-myo-inositol 3-phosphate (1-16:0, 2-18:3) [Golgi membrane]

2910. PI 3-P phosphatase (1-16:0, 2-18:3), Golgi membrane (t_0909)
   1-phosphatidyl-1D-myo-inositol 3-phosphate (1-16:0, 2-18:3) + H2O => 1-phosphatidyl-1D-myo-inositol (1-16:0, 2-18:3) + phosphate  (Golgi membrane)
   Genes: RHTO_03093 or RHTO_06596

2911. 1-phosphatidyl-1D-myo-inositol 3,5-bisphosphate (1-16:0, 2-18:3) transport, vacuolar membrane-cytoplasm (t_1145)
   1-phosphatidyl-1D-myo-inositol 3,5-bisphosphate (1-16:0, 2-18:3) [vacuolar membrane] <=> 1-phosphatidyl-1D-myo-inositol 3,5-bisphosphate (1-16:0, 2-18:3) [cytoplasm]

2912. PI 3,5-P2 phosphatase (1-16:0, 2-18:3), cytoplasm (t_0963)
   1-phosphatidyl-1D-myo-inositol 3,5-bisphosphate (1-16:0, 2-18:3) + H2O => 1-phosphatidyl-1D-myo-inositol 3-phosphate (1-16:0, 2-18:3) + phosphate  (cytoplasm)
   Genes: RHTO_02964

2913. PI 3-P phosphatase (1-16:0, 2-18:3), cytoplasm (t_0891)
   1-phosphatidyl-1D-myo-inositol 3-phosphate (1-16:0, 2-18:3) + H2O => 1-phosphatidyl-1D-myo-inositol (1-16:0, 2-18:3) + phosphate  (cytoplasm)
   Genes: RHTO_02964

2914. 1-phosphatidyl-1D-myo-inositol 3-phosphate (1-16:0, 2-18:3) SLIME rxn (t_1519)
   1-phosphatidyl-1D-myo-inositol 3-phosphate (1-16:0, 2-18:3) => 0.27843 C18:3 chain + 0.83303 1-phosphatidyl-1D-myo-inositol backbone + 0.25642 C16:0 chain  (cytoplasm)

2915. 1-phosphatidyl-1D-myo-inositol 3,5-bisphosphate (1-16:0, 2-18:3) SLIME rxn (t_1537)
   1-phosphatidyl-1D-myo-inositol 3,5-bisphosphate (1-16:0, 2-18:3) => 0.27843 C18:3 chain + 0.83303 1-phosphatidyl-1D-myo-inositol backbone + 0.25642 C16:0 chain  (cytoplasm)

2916. 1-phosphatidyl-1D-myo-inositol 3,5-bisphosphate (1-16:0, 2-18:3) transport, vacuolar membrane-cell envelope (t_1430)
   1-phosphatidyl-1D-myo-inositol 3,5-bisphosphate (1-16:0, 2-18:3) [vacuolar membrane] <=> 1-phosphatidyl-1D-myo-inositol 3,5-bisphosphate (1-16:0, 2-18:3) [cell envelope]

2917. PI 3,5-P2 phosphatase (1-16:0, 2-18:3), cell envelope (t_0954)
   1-phosphatidyl-1D-myo-inositol 3,5-bisphosphate (1-16:0, 2-18:3) + H2O => 1-phosphatidyl-1D-myo-inositol 3-phosphate (1-16:0, 2-18:3) + phosphate  (cell envelope)
   Genes: RHTO_02964

2918. PI 3-P phosphatase (1-16:0, 2-18:3), cell envelope (t_0882)
   1-phosphatidyl-1D-myo-inositol 3-phosphate (1-16:0, 2-18:3) + H2O => 1-phosphatidyl-1D-myo-inositol (1-16:0, 2-18:3) + phosphate  (cell envelope)
   Genes: RHTO_02964

2919. PI 3-P 5-kinase (1-18:0, 2-18:3), vacuolar membrane (t_0698)
   1-phosphatidyl-1D-myo-inositol 3-phosphate (1-18:0, 2-18:3) + ATP => 1-phosphatidyl-1D-myo-inositol 3,5-bisphosphate (1-18:0, 2-18:3) + H+ + ADP  (vacuolar membrane)
   Genes: RHTO_03528

2920. PI 3,5-P2 phosphatase (1-18:0, 2-18:3), vacuolar membrane (t_0973)
   1-phosphatidyl-1D-myo-inositol 3,5-bisphosphate (1-18:0, 2-18:3) + H2O => 1-phosphatidyl-1D-myo-inositol 3-phosphate (1-18:0, 2-18:3) + phosphate  (vacuolar membrane)
   Genes: RHTO_07205 and RHTO_02617

2921. 1-phosphatidyl-1D-myo-inositol 3-phosphate (1-18:0, 2-18:3) transport, vacuolar membrane-ER membrane (t_1341)
   1-phosphatidyl-1D-myo-inositol 3-phosphate (1-18:0, 2-18:3) [vacuolar membrane] <=> 1-phosphatidyl-1D-myo-inositol 3-phosphate (1-18:0, 2-18:3) [endoplasmic reticulum membrane]

2922. PI 3-P phosphatase (1-18:0, 2-18:3), ER membrane (t_0901)
   1-phosphatidyl-1D-myo-inositol 3-phosphate (1-18:0, 2-18:3) + H2O => 1-phosphatidyl-1D-myo-inositol (1-18:0, 2-18:3) + phosphate  (endoplasmic reticulum membrane)
   Genes: RHTO_03093 or RHTO_06596

2923. 1-phosphatidyl-1D-myo-inositol 3-phosphate (1-18:0, 2-18:3) transport, vacuolar membrane-Golgi membrane (t_1422)
   1-phosphatidyl-1D-myo-inositol 3-phosphate (1-18:0, 2-18:3) [vacuolar membrane] <=> 1-phosphatidyl-1D-myo-inositol 3-phosphate (1-18:0, 2-18:3) [Golgi membrane]

2924. PI 3-P phosphatase (1-18:0, 2-18:3), Golgi membrane (t_0910)
   1-phosphatidyl-1D-myo-inositol 3-phosphate (1-18:0, 2-18:3) + H2O => 1-phosphatidyl-1D-myo-inositol (1-18:0, 2-18:3) + phosphate  (Golgi membrane)
   Genes: RHTO_03093 or RHTO_06596

2925. 1-phosphatidyl-1D-myo-inositol 3,5-bisphosphate (1-18:0, 2-18:3) transport, vacuolar membrane-cytoplasm (t_1146)
   1-phosphatidyl-1D-myo-inositol 3,5-bisphosphate (1-18:0, 2-18:3) [vacuolar membrane] <=> 1-phosphatidyl-1D-myo-inositol 3,5-bisphosphate (1-18:0, 2-18:3) [cytoplasm]

2926. PI 3,5-P2 phosphatase (1-18:0, 2-18:3), cytoplasm (t_0964)
   1-phosphatidyl-1D-myo-inositol 3,5-bisphosphate (1-18:0, 2-18:3) + H2O => 1-phosphatidyl-1D-myo-inositol 3-phosphate (1-18:0, 2-18:3) + phosphate  (cytoplasm)
   Genes: RHTO_02964

2927. PI 3-P phosphatase (1-18:0, 2-18:3), cytoplasm (t_0892)
   1-phosphatidyl-1D-myo-inositol 3-phosphate (1-18:0, 2-18:3) + H2O => 1-phosphatidyl-1D-myo-inositol (1-18:0, 2-18:3) + phosphate  (cytoplasm)
   Genes: RHTO_02964

2928. 1-phosphatidyl-1D-myo-inositol 3-phosphate (1-18:0, 2-18:3) SLIME rxn (t_1521)
   1-phosphatidyl-1D-myo-inositol 3-phosphate (1-18:0, 2-18:3) => 0.27843 C18:3 chain + 0.86109 1-phosphatidyl-1D-myo-inositol backbone + 0.28448 C18:0 chain  (cytoplasm)

2929. 1-phosphatidyl-1D-myo-inositol 3,5-bisphosphate (1-18:0, 2-18:3) SLIME rxn (t_1539)
   1-phosphatidyl-1D-myo-inositol 3,5-bisphosphate (1-18:0, 2-18:3) => 0.27843 C18:3 chain + 0.86109 1-phosphatidyl-1D-myo-inositol backbone + 0.28448 C18:0 chain  (cytoplasm)

2930. 1-phosphatidyl-1D-myo-inositol 3,5-bisphosphate (1-18:0, 2-18:3) transport, vacuolar membrane-cell envelope (t_1431)
   1-phosphatidyl-1D-myo-inositol 3,5-bisphosphate (1-18:0, 2-18:3) [vacuolar membrane] <=> 1-phosphatidyl-1D-myo-inositol 3,5-bisphosphate (1-18:0, 2-18:3) [cell envelope]

2931. PI 3,5-P2 phosphatase (1-18:0, 2-18:3), cell envelope (t_0955)
   1-phosphatidyl-1D-myo-inositol 3,5-bisphosphate (1-18:0, 2-18:3) + H2O => 1-phosphatidyl-1D-myo-inositol 3-phosphate (1-18:0, 2-18:3) + phosphate  (cell envelope)
   Genes: RHTO_02964

2932. PI 3-P phosphatase (1-18:0, 2-18:3), cell envelope (t_0883)
   1-phosphatidyl-1D-myo-inositol 3-phosphate (1-18:0, 2-18:3) + H2O => 1-phosphatidyl-1D-myo-inositol (1-18:0, 2-18:3) + phosphate  (cell envelope)
   Genes: RHTO_02964

2933. PI 3-P 5-kinase (1-18:3, 2-18:3), vacuolar membrane (t_0699)
   1-phosphatidyl-1D-myo-inositol 3-phosphate (1-18:3, 2-18:3) + ATP => 1-phosphatidyl-1D-myo-inositol 3,5-bisphosphate (1-18:3, 2-18:3) + H+ + ADP  (vacuolar membrane)
   Genes: RHTO_03528

2934. PI 3,5-P2 phosphatase (1-18:3, 2-18:3), vacuolar membrane (t_0974)
   1-phosphatidyl-1D-myo-inositol 3,5-bisphosphate (1-18:3, 2-18:3) + H2O => 1-phosphatidyl-1D-myo-inositol 3-phosphate (1-18:3, 2-18:3) + phosphate  (vacuolar membrane)
   Genes: RHTO_07205 and RHTO_02617

2935. 1-phosphatidyl-1D-myo-inositol 3-phosphate (1-18:3, 2-18:3) transport, vacuolar membrane-ER membrane (t_1342)
   1-phosphatidyl-1D-myo-inositol 3-phosphate (1-18:3, 2-18:3) [vacuolar membrane] <=> 1-phosphatidyl-1D-myo-inositol 3-phosphate (1-18:3, 2-18:3) [endoplasmic reticulum membrane]

2936. PI 3-P phosphatase (1-18:3, 2-18:3), ER membrane (t_0902)
   1-phosphatidyl-1D-myo-inositol 3-phosphate (1-18:3, 2-18:3) + H2O => 1-phosphatidyl-1D-myo-inositol (1-18:3, 2-18:3) + phosphate  (endoplasmic reticulum membrane)
   Genes: RHTO_03093 or RHTO_06596

2937. 1-phosphatidyl-1D-myo-inositol 3-phosphate (1-18:3, 2-18:3) transport, vacuolar membrane-Golgi membrane (t_1423)
   1-phosphatidyl-1D-myo-inositol 3-phosphate (1-18:3, 2-18:3) [vacuolar membrane] <=> 1-phosphatidyl-1D-myo-inositol 3-phosphate (1-18:3, 2-18:3) [Golgi membrane]

2938. PI 3-P phosphatase (1-18:3, 2-18:3), Golgi membrane (t_0911)
   1-phosphatidyl-1D-myo-inositol 3-phosphate (1-18:3, 2-18:3) + H2O => 1-phosphatidyl-1D-myo-inositol (1-18:3, 2-18:3) + phosphate  (Golgi membrane)
   Genes: RHTO_03093 or RHTO_06596

2939. 1-phosphatidyl-1D-myo-inositol 3,5-bisphosphate (1-18:3, 2-18:3) transport, vacuolar membrane-cytoplasm (t_1147)
   1-phosphatidyl-1D-myo-inositol 3,5-bisphosphate (1-18:3, 2-18:3) [vacuolar membrane] <=> 1-phosphatidyl-1D-myo-inositol 3,5-bisphosphate (1-18:3, 2-18:3) [cytoplasm]

2940. PI 3,5-P2 phosphatase (1-18:3, 2-18:3), cytoplasm (t_0965)
   1-phosphatidyl-1D-myo-inositol 3,5-bisphosphate (1-18:3, 2-18:3) + H2O => 1-phosphatidyl-1D-myo-inositol 3-phosphate (1-18:3, 2-18:3) + phosphate  (cytoplasm)
   Genes: RHTO_02964

2941. PI 3-P phosphatase (1-18:3, 2-18:3), cytoplasm (t_0893)
   1-phosphatidyl-1D-myo-inositol 3-phosphate (1-18:3, 2-18:3) + H2O => 1-phosphatidyl-1D-myo-inositol (1-18:3, 2-18:3) + phosphate  (cytoplasm)
   Genes: RHTO_02964

2942. 1-phosphatidyl-1D-myo-inositol 3-phosphate (1-18:3, 2-18:3) SLIME rxn (t_1526)
   1-phosphatidyl-1D-myo-inositol 3-phosphate (1-18:3, 2-18:3) => 0.55686 C18:3 chain + 0.85504 1-phosphatidyl-1D-myo-inositol backbone  (cytoplasm)

2943. 1-phosphatidyl-1D-myo-inositol 3,5-bisphosphate (1-18:3, 2-18:3) SLIME rxn (t_1544)
   1-phosphatidyl-1D-myo-inositol 3,5-bisphosphate (1-18:3, 2-18:3) => 0.55686 C18:3 chain + 0.85504 1-phosphatidyl-1D-myo-inositol backbone  (cytoplasm)

2944. 1-phosphatidyl-1D-myo-inositol 3,5-bisphosphate (1-18:3, 2-18:3) transport, vacuolar membrane-cell envelope (t_1432)
   1-phosphatidyl-1D-myo-inositol 3,5-bisphosphate (1-18:3, 2-18:3) [vacuolar membrane] <=> 1-phosphatidyl-1D-myo-inositol 3,5-bisphosphate (1-18:3, 2-18:3) [cell envelope]

2945. PI 3,5-P2 phosphatase (1-18:3, 2-18:3), cell envelope (t_0956)
   1-phosphatidyl-1D-myo-inositol 3,5-bisphosphate (1-18:3, 2-18:3) + H2O => 1-phosphatidyl-1D-myo-inositol 3-phosphate (1-18:3, 2-18:3) + phosphate  (cell envelope)
   Genes: RHTO_02964

2946. PI 3-P phosphatase (1-18:3, 2-18:3), cell envelope (t_0884)
   1-phosphatidyl-1D-myo-inositol 3-phosphate (1-18:3, 2-18:3) + H2O => 1-phosphatidyl-1D-myo-inositol (1-18:3, 2-18:3) + phosphate  (cell envelope)
   Genes: RHTO_02964